Pathway: N-acetylneuraminate degradation
Organism: Photobacterium profundum (strain SS9)

Class: Amino-sugar metabolism

Sub-pathway: D-fructose 6-phosphate from N-acetylneuraminate
Step 3 of 5: N-acetylmannosamine-6-phosphate 2-epimerase, gene nanE (PBPRA2285), UniProt Q6LPV5, EC 5.1.3.9
  an N-acyl-D-mannosamine 6-phosphate => an N-acyl-D-glucosamine 6-phosphate [RHEA:23932]
  aldehydo-N-acetyl-D-mannosamine 6-phosphate => N-acetyl-D-glucosamine 6-phosphate [RHEA:25257]
  Function: Epimerase involved in the degradation of sialic acid. Converts N-acetylmannosamine-6-phosphate (ManNAc-6-P) to N-acetylglucosamine-6-phosphate (GlcNAc-6-P).
  Evidence for the pathway: by sequence model
